PPP1R14A: pathway-derived functional interactions
Reactome functional interaction network. Organism: Homo sapiens.

PPP1R14A acts on [activation, same complex, shared input] PPP1R12B.
PPP1R14A is acted on by [activation, catalysis] PKN1.
PPP1R14A is acted on by [activation] ILK, PRKCA, PRKCB, ROCK1.
PPP1R14A is functionally linked, without direction, to [same complex, shared input] PPP1CB, PPP1R12A.